Organism: Lactobacillus acidophilus (strain ATCC 700396 / NCK56 / N2 / NCFM)

Member: D-alanine--D-alanine ligase, gene ddl (LBA0137), UniProt Q5FMN6, EC 6.3.2.4
  2 D-alanine + ATP = D-alanyl-D-alanine + ADP + phosphate + H(+) [RHEA:11224]
  Cofactors: Mg(2+), Mn(2+)
  Location: Cytoplasm
  Function: Cell wall formation.
  Evidence for the pathway: by sequence model
Member: Phospho-N-acetylmuramoyl-pentapeptide-transferase, gene mraY (LBA0806), UniProt Q5FKV4, EC 2.7.8.13
  UDP-N-acetyl-alpha-D-muramoyl-L-alanyl-gamma-D-glutamyl-L-lysyl-D-alanyl-D-alanine + di-trans,octa-cis-undecaprenyl phosphate = Mur2Ac(oyl-L-Ala-gamma-D-Glu-L-Lys-D-Ala-D-Ala)-di-trans,octa-cis-undecaprenyl diphosphate + UMP [RHEA:21920]
  Cofactors: Mg(2+)
  Location: Cell membrane; Multi-pass membrane protein
  Evidence for the pathway: by sequence model
Member: UDP-N-acetylglucosamine 1-carboxyvinyltransferase, gene murA (LBA0234), UniProt Q5FME5, EC 2.5.1.7
  phosphoenolpyruvate + UDP-N-acetyl-alpha-D-glucosamine = UDP-N-acetyl-3-O-(1-carboxyvinyl)-alpha-D-glucosamine + phosphate [RHEA:18681]
  Location: Cytoplasm
  Function: Cell wall formation. Adds enolpyruvyl to UDP-N-acetylglucosamine.
  Evidence for the pathway: by sequence model
Member: UDP-N-acetylenolpyruvoylglucosamine reductase, gene murB (LBA0708), UniProt Q5FL42, EC 1.3.1.98
  UDP-N-acetyl-alpha-D-muramate + NADP(+) = UDP-N-acetyl-3-O-(1-carboxyvinyl)-alpha-D-glucosamine + NADPH + H(+) [RHEA:12248]
  Cofactors: FAD
  Location: Cytoplasm
  Function: Cell wall formation.
  Evidence for the pathway: by sequence model
Member: UDP-N-acetylmuramate--L-alanine ligase, gene murC (LBA1579), UniProt Q5FIS8, EC 6.3.2.8
  UDP-N-acetyl-alpha-D-muramate + L-alanine + ATP = UDP-N-acetyl-alpha-D-muramoyl-L-alanine + ADP + phosphate + H(+) [RHEA:23372]
  Location: Cytoplasm
  Evidence for the pathway: by sequence model
Member: UDP-N-acetylmuramoylalanine--D-glutamate ligase, gene murD (LBA0808), UniProt Q5FKV3, EC 6.3.2.9
  UDP-N-acetyl-alpha-D-muramoyl-L-alanine + D-glutamate + ATP = UDP-N-acetyl-alpha-D-muramoyl-L-alanyl-D-glutamate + ADP + phosphate + H(+) [RHEA:16429]
  Location: Cytoplasm
  Function: Cell wall formation. Catalyzes the addition of glutamate to the nucleotide precursor UDP-N-acetylmuramoyl-L-alanine (UMA).
  Evidence for the pathway: by sequence model
Member: UDP-N-acetylmuramyl-tripeptide synthetase, gene murE (LBA1818), UniProt Q5FI54, EC 6.3.2.-
  Location: Cytoplasm
  Function: Catalyzes the addition of an amino acid to the nucleotide precursor UDP-N-acetylmuramoyl-L-alanyl-D-glutamate (UMAG) in the biosynthesis of bacterial cell-wall peptidoglycan.
  Evidence for the pathway: by sequence model
Member: UDP-N-acetylglucosamine--N-acetylmuramyl-(pentapeptide) pyrophosphoryl-undecaprenol N-acetylglucosamine transferase, gene murG (LBA0809), UniProt Q5FKV2, EC 2.4.1.227
  Mur2Ac(oyl-L-Ala-gamma-D-Glu-L-Lys-D-Ala-D-Ala)-di-trans,octa-cis-undecaprenyl diphosphate + UDP-N-acetyl-alpha-D-glucosamine = beta-D-GlcNAc-(1->4)-Mur2Ac(oyl-L-Ala-gamma-D-Glu-L-Lys-D-Ala-D-Ala)-di-trans,octa-cis-undecaprenyl diphosphate + UDP + H(+) [RHEA:23192]
  Location: Cell membrane; Peripheral membrane protein; Cytoplasmic side
  Function: Cell wall formation. Catalyzes the transfer of a GlcNAc subunit on undecaprenyl-pyrophosphoryl-MurNAc-pentapeptide (lipid intermediate I) to form undecaprenyl-pyrophosphoryl-MurNAc-(pentapeptide)GlcNAc (lipid intermediate II).
  Evidence for the pathway: by sequence model
Member: Glutamate racemase, gene murI (LBA0425), UniProt Q5FLV8, EC 5.1.1.3
  L-glutamate = D-glutamate [RHEA:12813]
  Evidence for the pathway: by sequence model

Pathway: peptidoglycan biosynthesis (cell wall biogenesis) in Lactobacillus acidophilus (strain ATCC 700396 / NCK56 / N2 / NCFM).
